Relations of Homo sapiens PPP1CA in PathBank, through Pathway Commons
These relations were computed from reaction records, so a cited paper may support only one of the underlying steps.

PPP1CA catalyses a step that precedes the step catalysed by MTAP; NT5C2; PYGL; TYMP; UPP2.